Organism: Homo sapiens

Regulation collected from pathway and interaction resources:
WNK1 (Serine/threonine-protein kinase WNK1) activates [this gene product] [HPRD, PhosphoPoint, REACH, SIGNOR, Sparser, Wang, iPTMnet, phosphoELM; PMID 15350218]
AR (Androgen receptor) regulates transcription of [this gene product] [HTRIdb; PMID 20610535]
Phosphorylation at Thr199 by WNK1 [SIGNOR; PMID 15350218]

Intercellular roles and location: intracellular, transmembrane, transmembrane predicted

Target: SYT2
Identifier: Q8N9I0
Protein name: Synaptotagmin-2